diglycerol phosphate
Rattus norvegicus, Comparative Toxicogenomics Database, MeSH C409185

Effects on cell and tissue processes:
- [acetosulfame affects metabolic process] which results in decreased abundance of diglycerol phosphate, in Feces (PMID 35588986)
